Organism: Homo sapiens

Complexes listed under this subunit:
- Caspase 6 complex: [this subunit] x4 [ComplexPortal, PDB, SIGNOR; PMID 14755292; PDB:8eg5, PDB:8f9d, PDB:3s70, PDB:8f97, PDB:4fxo, PDB:4ejf, PDB:3od5, PDB:6dev]

Subunit: CASP6